Organism: Homo sapiens

Regulation collected from pathway and interaction resources:
TRAF6 (TNF receptor-associated factor 6) activates [this gene product] [BioGRID, HPRD, KEGG, KEGG-MEDICUS, Macrophage, SPIKE, Wang; PMID 32494619, 15665823, 18824541, 19786094]
IKBKB (Inhibitor of nuclear factor kappa-B kinase subunit beta) activates [this gene product] [PhosphoSite, RLIMS-P, SIGNOR, Sparser, iPTMnet; PMID 18836453, 25326418, 25326420]
TBK1 (Serine/threonine-protein kinase TBK1) activates [this gene product] [HPRD, InnateDB, PhosphoPoint, PhosphoSite, SIGNOR, Wang, dbPTM, iPTMnet; PMID 15556946, 15695821, 22412986]
IKBKE (Inhibitor of nuclear factor kappa-B kinase subunit epsilon) acts on [this gene product] [HPRD, PhosphoPoint; PMID 15556946, 15695821]
LYN (Tyrosine-protein kinase Lyn) inhibits [this gene product] [PhosphoSite, REACH, SIGNOR, Sparser; PMID 27521268, 30515152]
CHUK (Inhibitor of nuclear factor kappa-B kinase subunit alpha) inhibits (majority of sources) or activates [this gene product] [SIGNOR, SPIKE, Wang; PMID 19786094]
IRF4 (Interferon regulatory factor 4) inhibits [this gene product] [SIGNOR; PMID 22378047]
MYC (Myc proto-oncogene protein) inhibits [this gene product] [SPIKE; PMID 17093053]
RIPK2 (Receptor-interacting serine/threonine-protein kinase 2) activates [this gene product] [SIGNOR, iPTMnet; PMID 22412986]
TP53 (Cellular tumor antigen p53) activates [this gene product] [SPIKE, Wang; PMID 18431400]
Signalling regulators without a cited paper, each activates [this gene product]: STK16, STK17A [Wang]
TP53 (Cellular tumor antigen p53) induces transcription of [this gene product] [DoRothEA-reviews, ExTRI, GEREDB, DoRothEA confidence A; PMID 11973653, 20507321, 18431400]
IRF3 (Interferon regulatory factor 3) induces transcription of [this gene product] [TRRUST, DoRothEA confidence D; PMID 20483755]
SP1 (Transcription factor Sp1) induces transcription of [this gene product] [TRRUST, DoRothEA confidence D; PMID 20127100]
STAT5A (Signal transducer and activator of transcription 5A) induces transcription of [this gene product] [SIGNOR; PMID 25506346]
hsa-miR-22-3p targets the mRNA of [this gene product] [miRTarBase; PMID 23303785]
Phosphorylation at Ser158 by TBK1 [PhosphoSite, SIGNOR, dbPTM; PMID 22412986]
Phosphorylation at Ser293 by TBK1 [PhosphoSite, SIGNOR, dbPTM; PMID 22412986]
Phosphorylation at Ser309 by TBK1 [PhosphoSite]
Phosphorylation at Tyr313 by LYN [PhosphoSite, REACH, SIGNOR, Sparser; PMID 30515152, 27521268]
Phosphorylation at Tyr335 by LYN [PhosphoSite, REACH, SIGNOR, Sparser; PMID 30515152, 27521268]
Phosphorylation at Ser435 by RIPK2 [SIGNOR; PMID 22412986]
Phosphorylation at Ser446 by IKBKB [PhosphoSite, RLIMS-P, SIGNOR, Sparser; PMID 25326420]; RIPK2 [SIGNOR; PMID 22412986]
Binding partners, no direction known: AZI2 [KEGG]; CCL3L1 [KEGG]; CREBBP [DIP, HINT, IntAct, Lit-BM-17; PMID 18836453, 20935208]; HGF [KEGG]; IRF3 [HPRD, InnateDB, Macrophage, SPIKE; PMID 11303025, 12138184, 12600985, 16189514]; [this gene product] [BioGRID, DIP, ELM, HPRD, InnateDB, IntAct, Lit-BM-17; PMID 18836453, 12138184, 15556946, 16751392, 19430534, 19786094]; IRF7 [InnateDB, Macrophage; PMID 12600985, 16140744]; MYD88 [HPRD, InnateDB, Lit-BM-17, Macrophage; PMID 15665823, 17018642, 16236719]; NAA25 [KEGG]; NAPSA [KEGG]; NCKAP1 [KEGG]; OSGEPL1 [KEGG]; RELA [HINT, IntAct; PMID 20237317, 25159141]; SGTA [InnateDB, Lit-BM-17; PMID 21988832]; XPO1 [HPRD, InnateDB; PMID 15556946]

Intercellular roles and location: intracellular, intracellular intercellular related

Target: IRF5
Identifier: Q13568
Protein name: Interferon regulatory factor 5